EC 2.1.3.2: aspartate carbamoyltransferase (BRENDA) (part 6 of 6)
Reaction: Carbamoyl phosphate + L-aspartate = phosphate + N-Carbamoyl-L-aspartate

Protein in Pyrococcus furiosus: studied in [Massant 2004]
Function in Pyrococcus furiosus: physiological function (physically interacting with each other, carbamate kinase and ornithine carbamoyltransferase prevent thermodenaturation of carbamoyl phosphate (a precursor of pyrimidines and arginine, which is an extremely labile and potentially toxic intermediate) in the aqueous cytoplasmic environment. The carbamoyl phosphate channelling complex involves carbamate kinase, ornithine carbamoyltransferase and aspartate carbamoyltransferase) [Massant 2004]
Names used in Pyrococcus furiosus: ATCase [Massant 2004]

Protein in Methanocaldococcus jannaschii DSM 2661: pyrB (Q58976) [Vitali 2000]
Natural substrates and products in Methanocaldococcus jannaschii DSM 2661: carbamoyl phosphate + L-aspartate -> phosphate + N-carbamoyl-L-aspartate (the enzyme catalyzes the first step in the pyrimidine biosynthetic pathway) [Vitali 2000]
Substrates and products in Methanocaldococcus jannaschii DSM 2661: carbamoyl phosphate + L-aspartate -> phosphate + N-carbamoyl-L-aspartate [Vitali 2000]

Protein in Thermus thermophilus HB8 / ATCC 27634 / DSM 579: pyrB (Q5SK66) [Kanagarajan 2014]
Natural substrates and products in Thermus thermophilus HB8 / ATCC 27634 / DSM 579: carbamoyl phosphate + L-aspartate -> phosphate + N-carbamoyl-L-aspartate [Kanagarajan 2014]

Protein in Thermotoga maritima DSM 3109: pyrBI (P96111) [Chen 1998]
Substrates and products in Thermotoga maritima DSM 3109: carbamoyl phosphate + L-aspartate -> phosphate + N-carbamoyl-L-aspartate [Chen 1998]

Protein in Pyrococcus furiosus GE5: studied in [Massant 2004]

References:
[Massant 2004] Massant, J.; Glansdorff, N. Metabolic channelling of carbamoyl phosphate in the hyperthermophilic archaeon Pyrococcus furiosus: dynamic enzyme-enzyme interactions involved in the formation of the channelling complex (2004), Biochem. Soc. Trans., 32, 306-309.
[Vitali 2000] Vitali, J.; Vorobyova, T.; Webster, G.; Kantrowitz, E.R. Crystallization and structure determination of the catalytic trimer of Methanococcus jannaschii aspartate transcarbamoylase (2000), Acta Crystallogr. Sect. D, 56, 1061-1063.
[Kanagarajan 2014] Kanagarajan, S.; Mutharasappan, N.; Dhamodharan, P.; Jeyaraman, M.; Ramadas, K.; Jeyaraman, J. Exploring the structural features of aspartate trans carbamoylase (TtATCase) from Thermus thermophilus HB8 through in silico approaches: a potential drug target for inborn error of pyrimidine metabolism (2014), J. Biomol. Struct. Dyn., 32, 591-601.
[Chen 1998] Chen, P.; Van Vliet, F.; Van De Casteele, M.; Legrain, C.; Cunin, R.; Glansdorff, N. Aspartate transcarbamylase from the hyperthermophilic eubacterium Thermotoga maritima Fused catalytic and regulatory polypeptides form an allosteric enzyme (1998), J. Bacteriol., 180, 6389-6391 .